Pathway of heme synthesis
The acute hepatic porphyrias. Bruce Wang. Transl Gastroenterol Hepatol. 2021;6:24. PMC7838531, F1

The pathway of heme synthesis. Between the two arms of the pathway, depicting the isomer I and isomer III porphyrin, is a box indicating the number of carboxyl substituents for each porphyrin. ALA, δ-aminolevulinic acid; PBG, porphobilinogen; URO, uroporphyrin; COPRO, coproporphyrin; PROTO, protoporphyrin.
